L-Glutamic acid monopotassium salt monohydrate (cpd30694) in ModelSEED biochemistry

Formed in:
- L-Glutamic acid monopotassium salt monohydrate [inside] <=> L-Glutamic acid monopotassium salt monohydrate [outside] (rxn39203)